NDUFA13: pathway-derived functional interactions
Reactome functional interaction network. Organism: Homo sapiens.

- NDUFA13 is acted on by [activation] COQ10A, COQ10B, DMAC1, DMAC2, LYRM2, NDUFAF8, PYURF.
- NDUFA13 is functionally linked, without direction, to [same complex, shared input] ACAD9, COA1, ECSIT, HTRA2, MT-ND1, MT-ND2, MT-ND3, MT-ND4, MT-ND5, MT-ND6, NDUFA12, NDUFA9, NDUFAF1, NDUFAF2, NDUFAF3, NDUFAF4, NDUFAF5, NDUFAF6, NDUFAF7, NDUFB6, NDUFS1, NDUFS2, NDUFS3, NDUFS4, NDUFS5, NDUFS6, NDUFS7, NDUFS8, NDUFV1, NDUFV2, NDUFV3, TIMMDC1, TMEM126B, TMEM186.
- NDUFA13 is functionally linked, without direction, to [same complex] NDUFA1, NDUFA10, NDUFA11, NDUFA2, NDUFA3, NDUFA5, NDUFA6, NDUFA7, NDUFA8, NDUFAB1, NDUFB1, NDUFB10, NDUFB11, NDUFB2, NDUFB3, NDUFB4, NDUFB5, NDUFB7, NDUFB8, NDUFB9, NDUFC1, NDUFC2.